Caption: OTC deficiency: a urea cycle disorder. The urea cycle is the metabolic pathway responsible for detoxification of excess and waste nitrogen. With each turn of the cycle, 2 nitrogen atoms are converted to urea, which can be safely excreted by the kidneys. Deficiency of the OTC enzyme, which catalyzes the production of citrulline from ornithine and carbamyl phosphate, prevents the formation of urea and leads to an accumulation of ammonium (NH4). Systemic alkalosis converts NH4 to the more toxic form, ammonia (NH3). High levels of NH3 are toxic to the brain and lead to the symptoms seen in OTC deficiency, including confusion, brain edema, and coma. ARG, arginase; ASL, argininosuccinate lyase; ASS, argininosuccinate synthase; CPSI, carbamoyl-phosphate synthase 1; HCO3, bicarbonate.
Paper: Maternal Genetic Disorders in Pregnancy. Sarah Harris, et al. Obstet Gynecol Clin North Am. ;45(2):249-265. PMC5966822, F1
Pathway figure: OTC deficiency: a urea cycle disorder
